MNXR184685: reaction in the MetaNetX namespace

Reaction: Glycyl-DhbF + O-[S-2,3-dihydroxybenzoylpantetheine-4'-phosphoryl]-L-serine residue = ACP + a 2,3-dihydroxybenzoyl-glycyl-[DhbF non-ribosomal peptide synthase]
Not balanced or not checked.
Compounds:
- Glycyl-DhbF (MNXM1091395; seedM:cpd36372), C16H30N4O9PS*2, charge 1, SMILES [*][NH2+][C@@H](COP(=O)([O-])OCC(C)(C)[C@@H](O)C(=O)NCCC(=O)NCCSC(=O)C[NH3+])C([*])=O
- O-[S-2,3-dihydroxybenzoylpantetheine-4'-phosphoryl]-L-serine residue (MNXM163537; chebi:90610), C21H29N3O11PS*2, charge -1, SMILES [*]N[C@@H](COP(=O)([O-])OCC(C)(C)[C@@H](O)C(=O)NCCC(=O)NCCSC(=O)C1=C(O)C(O)=CC=C1)C([*])=O
- ACP (MNXM740696; seedM:cpd11493)
- a 2,3-dihydroxybenzoyl-glycyl-[DhbF non-ribosomal peptide synthase] (MNXM743864; metacycM:DHB-glycyl-DhbF), C23H32N4O12PS*2, charge -1, SMILES [*]N[C@@H](COP(=O)([O-])OCC(C)(C)[C@@H](O)C(=O)NCCC(=O)NCCSC(=O)CNC(=O)C1=C(O)C(O)=CC=C1)C([*])=O

The same reaction in each source database:
- ModelSEED rxn42579: 2,3-dihydroxybenzoate-VibB + Glycyl-DhbF = H+ + ACP + DHB-glycyl-DhbF
